Glycerolipid metabolism in Mycobacterium tuberculosis
Subsystem of Rienksma2014 - Genome-scale constraint-based metabolic model of M.tuberculosis (BioModels MODEL1411110000), a genome-scale metabolic model of Mycobacterium tuberculosis. It holds 3 reactions and 4 genes.

- ATP + Glycerol -> ADP + sn-Glycerol 3-phosphate in the cytoplasm. R00847 (EC 2.7.1.30), encoded by Rv3696c.
- NADP+ + Glycerol <-> H+ + NADPH + D-Glyceraldehyde in the cytoplasm. R01041 (EC 1.1.1.2), encoded by Rv3045.
- H2O + NAD+ + D-Glyceraldehyde -> H+ + NADH + D-Glycerate in the cytoplasm. R01752 (EC 1.2.1.3), encoded by Rv2858c or Rv0458.

Genes: Rv3696c, Rv3045, Rv2858c, Rv0458